A lipid-related gene of Mus musculus (LIPID MAPS Proteome Database).

EC Number: 3.1.1.-
Function: Plays a highly specific role in the last step of keratinocyte differentiation. May have an essential function in lipid metabolism of the most differentiated epidermal layers (By similarity). {ECO:0000250}.
Similarity: Belongs to the AB hydrolase superfamily. Lipase family. {ECO:0000305}.
Subcellular Location: Secreted {ECO:0000305}.
GO function: hydrolase activity, acting on ester bonds (IEA)
GO process: lipid catabolic process (IEA)
GO component: extracellular region (IEA)
Domains: Alpha/Beta hydrolase fold; Alpha/beta hydrolase fold-1; Lipase, eukaryotic; Partial AB-hydrolase lipase domain

Name of this entry: Lipm, lipase, family member M (Mus musculus).